Organisms with evidence: not recorded in this copy
Source: MetaCyc
The source copy stores no step order; order and directions below are inferred from shared metabolites.

Reactions in order:
1. carbofuran + H2O + H+ => carbofuran phenol + methylamine + CO2 (EC 3.5.1.137)
   enzyme: carbofuran hydrolase, gene not recorded
2. carbofuran phenol + oxygen + FADH2 => 3-(2-hydroxy-2-methylpropyl)cyclohexa-3,5-diene-1,2-dione + H2O + FAD + H+
   enzyme: carbofuran phenol 8-hydroxylase, gene not recorded
3. 3-(2-hydroxy-2-methylpropyl)cyclohexa-3,5-diene-1,2-dione + a reduced unknown electron carrier => 3-(2-hydroxy-2-methylpropyl)benzene-1,2-diol + an oxidized unknown electron carrier
   no enzyme is linked to this step in the database
4. 3-(2-hydroxy-2-methylpropyl)benzene-1,2-diol + oxygen => (2Z,4E)-2,8-dihydroxy-8-methyl-6-oxonona-2,4-dienoate + H+
   enzyme: 3-(2-hydroxy-2-methylpropyl)benzene-1,2-diol dioxygenase, gene not recorded
5. (2Z,4E)-2,8-dihydroxy-8-methyl-6-oxonona-2,4-dienoate + H2O => 3-hydroxy-3-methylbutanoate + (2Z)-2-hydroxypenta-2,4-dienoate + H+
   no enzyme is linked to this step in the database

This is the pathway carbofuran degradation I

Identifier: PWY-8286
Pathway class: Carbofuran Degradation
Expected taxonomic range: Sphingomonadales
